slc12a1 (ZFIN:ZDB-GENE-080130-3)
GO-CAM causal activity model. Organism: Danio rerio.

Other statements:
- slc12a1 (located in apical plasma membrane) [PMID 19633174]